Organism: Homo sapiens

Regulation collected from pathway and interaction resources:
- ATR (Serine/threonine-protein kinase ATR) acts on [this gene product] [SPIKE; PMID 18077418]
- NUPR1 (Nuclear protein 1) represses transcription of [this gene product] [TRRUST; PMID 19650074]
- Binding partners, no direction known: KAT8 [HINT, Lit-BM-17; PMID 16227571, 21217699, 22547026, 33961781, 20479123, 26186194]; MSL2 [BioGRID, HINT, IntAct, Lit-BM-17; PMID 23084835, 16227571, 33961781]; MSL3 [HINT, Lit-BM-17; PMID 16227571, 21217699, 33961781, 20479123, 26186194]; NUPR1 [HINT, Lit-BM-17; PMID 16478804, 19650074, 24205110]

Intercellular roles and location: intracellular

Target: MSL1
Identifier: Q68DK7
Protein name: Male-specific lethal 1 homolog